Relations of Homo sapiens DCTD in PathBank, through Pathway Commons
These relations were computed from reaction records, so a cited paper may support only one of the underlying steps.

DCTD catalyses a step that precedes the step catalysed by ADA; AMPD1; AQP8; ASRGL1; FTCD; GMPR [PMID 7685356]; GMPS; HAL; SDS; UPB1.